Queuine
KEGG compound C01449
Also called: Base Q

Properties:
  Formula: C12H15N5O3
  Exact mass: 277.1175
  Mol weight: 277.28

Reactions:
  tRNA guanine + Queuine <=> tRNA queuine + Guanine (R03789, EC 2.4.2.64)

Cross-references:
  CAS: 72496-59-4
  PubChem: 4626
  PDB-CCD: QEI[PDBj]
  NIKKAJI: J40.715A
